Aryl hydrocarbon receptor (AhR) signaling pathways: canonical (A) and noncanonical (B)
A New Insight into the Potential Role of Tryptophan-Derived AhR Ligands in Skin Physiological and Pathological Processes. Monika Szelest, et al. Int J Mol Sci. 2021 Feb;22(3):1104. PMC7865493, F1

Schematic overview of aryl hydrocarbon receptor (AhR) signaling pathways: canonical (A) and noncanonical (B). In physiological conditions, AhR is localized in the cytosol and complexed with specific proteins, such as the hepatitis B virus X-associated protein 2 (XAP-2), heat shock protein 90 (HSP90), c-Src and p23. Upon ligand binding, AhR changes its conformation and is translocated to the nucleus, where it dimerizes with AhR nuclear transporter (ARNT) (A) or other partners, such as transcription factors (e.g., Kruppel-like factor 6 (KLF6)). (B). Dissociated c-Src interacts with the epidermal growth factor receptor (EGFR). To date, several different types of crosstalk between AhR and other proteins have been described. For instance, AhR interaction with the hyperphosphorylated form of the retinoblastoma protein (Rb) results in growth arrest at the G1/S phase of the cell cycle []. AhR signaling may also promote nuclear factor kappa-light-chain-enhancer of activated B cell (NF-κB) activation via RelA and RelB interaction [,,]. Moreover, AhR signaling is associated with the activity and function of the estrogen receptor []. The AhR/ARNT complex binds to the xenobiotic-responsive element (XRE) and induces the transcription of AhR-responsive genes (e.g., CYP1A1). On the other hand, AhR ligation promotes the transcription of its inhibitor—the AhR repressor (AhRR). AhRR forms a heterodimer with ARNT and competes with AhR/ARNT to bind to the XRE sequence, inhibiting AhR-induced transcription. However, previous studies suggest that AhR repression may not occur solely by inhibition of the DNA binding site and AhR/ARNT complex formation [,]. Moreover, Wilson et al. indicated that AhR–KLF6 complex formation may be involved in cell cycle regulation []. AhR and KLF6 proteins form a heterodimer that recognizes novel nonconsensus XRE (NC-XRE), highlighting a distinction from the XRE-dependent AhR signaling mechanism. This noncanonical signaling pathway may influence cell cycle regulation, as it controls the expression of the cyclin-dependent kinase inhibitor p21Waf1/Cip1 []. Jackson et al. revealed that 2,3,7,8-tetrachlorodibenzo-p-dioxin (TCDD)-mediated p21Waf1/Cip1 activation is associated with disrupted liver regeneration []. Therefore, while the KLF6-mediated noncanonical AhR signaling pathway might suppress tumor growth by regulating p21Waf1/Cip1 expression, carcinogenic AhR agonists might activate the canonical AhR signaling pathway and promote tumorigenesis. As outlined above, AhR might influence cell survival by various mechanisms. However, AhR might also interact with different genes that have a similar binding pattern, such as STC2 gene, encoding a glycoprotein responsible for the regulation of endoplasmic reticulum stress []. Vogel et al. revealed that AhR forms a complex with NF-κB subunit RelB. The NF-κB-RelB-binding site is targeted by AhR and promotes the expression of chemokine genes, such as BAFF, BLC, and IRF3 []. Furthermore, Ge et al. identified Rb as an AhR dimerization partner, suggesting its role in cell cycle arrest []. Recently, Huang et al. described a novel NC-XRE in the promoter of the gene encoding plasminogen activator inhibitor-1 (PAI-1) that might be targeted by a distinct protein complex []. However, further investigations are needed to determine the contribution of canonical and noncanonical AhR signaling pathways to cell homeostasis. The scheme is based on previously reported data [,,].

Automatic matches of the figure's words to Homo sapiens gene names (unchecked): AHR, EGFR, ARNT, STC2, KLF6, IL1B, IL22, IL6
